MNXR192196: chlorophyllide-a:NADP+ oxidoreductase

Reaction: divinyl chlorophyllide a (MNXM1107681) + H(+) (MNXM1) + NADPH (MNXM738702) = chlorophyllide a (MNXM1108183) + NADP(+) (MNXM5)
Mass and charge balanced.
Compounds:
- divinyl chlorophyllide a (MNXM1107681; chebi:38259), C35H32MgN4O5, charge 0, SMILES C=CC1=C(C)C2=CC3=[N+]4C(=C5C6=C(C(=O)[C@@H]5C(=O)OC)C(C)=C5C=C7C(C=C)=C(C)C8=[N+]7[Mg-2]4(N2C1=C8)N56)[C@@H](CCC(=O)O)[C@@H]3C
- H(+) (MNXM1; mnx:PROTON), H, charge 1, SMILES [H+]
- NADPH (MNXM738702; chebi:57783), C21H26N7O17P3, charge -4, SMILES NC(=O)C1=CN([C@@H]2O[C@H](COP(=O)([O-])OP(=O)([O-])OC[C@H]3O[C@@H](N4C=NC5=C4N=CN=C5N)[C@H](OP(=O)([O-])[O-])[C@@H]3O)[C@@H](O)[C@H]2O)C=CC1
- chlorophyllide a (MNXM1108183; chebi:16900), C35H34MgN4O5, charge 0, SMILES C=CC1=C2C=C3C(C)=C(CC)C4=[N+]3[Mg-2]35N2C(=C1C)C=C1[C@@H](C)[C@H](CCC(=O)O)C(=[N+]13)C1=C2C(=C(C)C(=C4)N25)C(=O)[C@@H]1C(=O)OC
- NADP(+) (MNXM5; chebi:58349), C21H25N7O17P3, charge -3, SMILES NC(=O)C1=CC=C[N+]([C@@H]2O[C@H](COP(=O)([O-])OP(=O)([O-])OC[C@H]3O[C@@H](N4C=NC5=C4N=CN=C5N)[C@H](OP(=O)([O-])[O-])[C@@H]3O)[C@@H](O)[C@H]2O)=C1
EC numbers: 1.3.1.75 (3,8-divinyl protochlorophyllide a 8-vinyl-reductase (NADPH))

The same reaction in each source database:
- KEGG R06272 (chlorophyllide-a:NADP+ oxidoreductase): Divinyl chlorophyllide a + NADPH + H+ <=> Chlorophyllide + NADP+
- ModelSEED rxn04159 (chlorophyllide-a:NADP+ oxidoreductase; 4VCR; R06272; [4-vinyl]chlorophyllide a reductase; divinyl chlorophyllide a 8-vinyl-reductase): NADPH + H+ + Divinyl chlorophyllide a = NADP + Chlorophyllide
- ModelSEED rxn28310 (RXN-5286.d; 4VCR; [4-vinyl]chlorophyllide a reductase; chlorophyllide-a:NADP+ oxidoreductase; divinyl chlorophyllide a 8-vinyl-reductase): NADP + Chlorophyllide = NADPH + H+ + Divinyl chlorophyllide a
